Organism: Pseudomonas aeruginosa PAO1
Location: Cytoplasmic Membrane
General function: transport, polyamine transport
Specific function: transporter activity, ATP binding, hydrolase activity, acting on acid anhydrides, catalyzing transmembrane movement of substances, ATPase activity, polyamine-transporting ATPase activity

## Gene Ontology
Component: ATP-binding cassette (ABC) transporter complex
Function: transporter activity; ATP binding; hydrolase activity, acting on acid anhydrides, catalyzing transmembrane movement of substances; ATPase activity; polyamine-transporting ATPase activity
Process: transport; polyamine transport

Protein: probable ATP-binding component of ABC transporter (PA0326)